Pathway figure: Methamphetamine Causes Differential Alterations in Gene Expression and Patterns of Histone Acetylation/Hypoacetylation in the Rat Nucleus Accumbens
Paper: Methamphetamine Causes Differential Alterations in Gene Expression and Patterns of Histone Acetylation/Hypoacetylation in the Rat Nucleus Accumbens. Tracey A. Martin, et al. PLoS One. 2012;7(3):e34236. PMC3314616, Figure 2
Automatic matches of the figure's words to Homo sapiens gene names (unchecked): CRH, MIF, TNF, IL18, PTH, TNFSF12, A2M, GH1, AGTR1, HOMER2, GRM1, EPHB1, NOS2, LDHA, NFKBIA, PCK1, RGS4, GBP2, PPARA, SP1, CREBBP, NCOA1, CEBPB, JUN, FOS, DUSP1, NR1H3, NCAN, IFNG, IL6, PLAT, FST, NGFR, TLR2, GCHFR, JAK2, SOCS3, RASD1, IRS2, BIRC3, GADD45G

Caption: Networks of related genes were identified using Ingenuity Pathway Analysis (IPA) software. shows a network of affected genes that are involved in the control of gene expression, cellular growth and proliferation as well as endocrine functions while shows genes that are involved in that are involved cell signaling, cellular development, and nervous system development. Relationships are shown as lines and arrows. Genes colored pink to red are up-regulated whereas those colored light to deep green are down-regulated, with the intensity of the color representing greater magnitude of changes.
